Automatic matches of the figure's words to Homo sapiens gene names (unchecked): SSB, PARP1, AN, BRCA1, BARD1, PALB2, FANCL, CDK12, RAD51C, BRIP1, BRCA2, ATM, CHEK1, ATR, RAD54L, CHEK2

Caption: The DNA repair pathway and the mechanisms of PARP inhibitors. Internal and external stress regularly generates single strand breaks. Poly (ADP-ribose) polymerase 1 (PARP1) recognizes these breaks, binds to the DNA, and recruits single strand break repair (SSBR) proteins. All clinical PARP inhibitors block the ability of PARP1 to recruit repair proteins. They can also have allosteric effects promoting retention (type 1), promoting some or no retention (type 2), and promoting release (type 3). Without the homologous recombination (HR) pathway, cells are unable to reconcile replication fork stalling or double strand breaks and rely on the more error prone non homologous end joining (NHEJ) pathway. Shown in the top right boxes are diagram of the domains of PARP1 and a list of direct and indirect members of the HR pathway that have been evaluated in clinical trials.
Paper: Development of PARP inhibitor combinations for castration resistant prostate cancer unselected for homologous recombination repair mutations. Taylor Ryan McFarland, et al. Am J Transl Res. 2021;13(7):7427-7439. PMC8340210, F1
Pathway figure: Development of PARP inhibitor combinations for castration resistant prostate cancer unselected for homologous recombination repair mutations
